Candidate Homo sapiens genes, from OCR of the figure and alias matching: CFH, PTGS2, NRAS, TRAF6, IL17A, HNRNPD, ERBB4, OTUD7B, HEYL, SMAD4, MTAP, PER1, COPS8, TLN2, ZNF148, NOTCH2, CADM2, PTPRE

Caption: Regulatory network construction for the overlapped genes. miR‐146a‐5p might interact with RAC1, PTGS2, and NRAS via VEGF signaling pathway and mediate biological processes with SMAD4, YES1 and IQGAP1 via adherens junction. SORT1 might be associated with miR‐146a‐5p via neurotrophin signaling pathway and Toll‐like receptor signaling pathway could be in charge for the interactions and regulations between miR‐146a and TRAF6 and IRAK1. The rest of genes might interact with miR‐146a‐5p via various pathways.
Paper: Down‐regulation of miR‐146a‐5p and its potential targets in hepatocellular carcinoma validated by a TCGA‐ and GEO‐based study. Xin Zhang, et al. FEBS Open Bio. 2017 Apr;7(4):504-521. PMC5377416, F11
Pathway figure: Regulatory network construction for the overlapped genes
